A KEGG module

Required orthologs, block by block
Step 1: complex of [non-canonical poly(A) RNA polymerase PAPD5/7 (PAPD5_7, TRF4, K03514) or poly(A) RNA polymerase (TRF5, K12596)] + protein AIR1/2 (AIR1_2, K12597) + ATP-dependent RNA helicase DOB1 (MTR4, SKIV2L2, K12598) Genes: human TENT4A, TENT4B, ZCCHC7, MTREX; budding yeast PAP2, TRF5, AIR2, AIR1, MTR4; Arabidopsis AT5G53770, MTR4, HEN2.

Logical definition
(K03514,K12596)+K12597+K12598

This module is TRAMP complex.
KEGG module M00393
Type: Structural complex
This entry has been withdrawn from the current release.
